Phosphatidylethanolamine biosynthesis in Burkholderia multivorans (strain ATCC 17616 / 249)

Class: Phospholipid metabolism

Sub-pathway: phosphatidylethanolamine from CDP-diacylglycerol
Step 2 of 2: Phosphatidylserine decarboxylase proenzyme, gene psd (Bmul_1016), UniProt A9AJN2, EC 4.1.1.65
  a 1,2-diacyl-sn-glycero-3-phospho-L-serine + H(+) = a 1,2-diacyl-sn-glycero-3-phosphoethanolamine + CO2 [RHEA:20828]
  Cofactors: pyruvate
  Location: Cell membrane; Peripheral membrane protein
  Function: Catalyzes the formation of phosphatidylethanolamine (PtdEtn) from phosphatidylserine (PtdSer).
  Evidence for the pathway: by sequence model
